Cx62
Class: ion channel
Family: Connexins and Pannexins
Genes: human GJA10; mouse Gja10; rat Gja10

Ligands:
Endogenous: Ca2+ (inhibitor, non-selective; human; blocked by raising external Ca2+)
Approved drug: flufenamic acid (inhibitor, non-selective; human)
carbenoxolone (inhibitor, non-selective; human)
octanol (inhibitor, non-selective; human)